Raf1 (Raf1 proto-oncogene, serine/threonine kinase)
Mus musculus, TRRUST v2

Content: regulatory links found by sentence-based text mining and checked by hand

Activated targets (1):
- Mapk1 (mitogen-activated protein kinase 1): PMID 8007980
